References for The HEAT Repeat-containing Protein 5B (HEATR5B) Family (TC 9.B.465)
============================================================

Hirst, J., G.H. Borner, M. Harbour, and M.S. Robinson. (2005). The aftiphilin/p200/γ-synergin complex. Mol. Biol. Cell 16: 2554-2565.
Madan, V., L. Albacete-Albacete, L. Jin, P. Scaturro, J.L. Watson, N. Muschalik, F. Begum, J. Boulanger, K. Bauer, M.A. Kiebler, E. Derivery, and S.L. Bullock. (2023). HEATR5B associates with dynein-dynactin and promotes motility of AP1-bound endosomal membranes. EMBO. J. 42: e114473.